Pathway figure: G protein-dependent and G protein-independent signaling activities of M33
Paper: Activation of Intracellular Signaling Pathways by the Murine Cytomegalovirus G Protein-Coupled Receptor M33 Occurs via PLC-β/PKC-Dependent and -Independent Mechanisms  . Joseph D. Sherrill, et al. J Virol. 2009 Aug;83(16):8141-8152. PMC2715766, F9
Automatic matches of the figure's words to Homo sapiens gene names (unchecked): MAPK11, MAPK12, MAPK13, ATF1, PRKCB, CREM, MAPK14, PRKCH, PRKCI, NFKB1, CREB3, PRKD3, CREB3L2, CREB1, PLCB2, CREB5, ATF2, CREB3L4, GRK2, PRKCQ, PRKCG, PLCB3, PRKCA, PLCB1, PRKCZ, PLCB4, CREB3L3, CREB3L1, PRKCE, PRKCD

Caption: G protein-dependent and G protein-independent signaling activities of M33. Use of pharmacological and genetic inhibitors at multiple steps along the Gq/11signaling pathway reveals that CREB activation by the MCMV GPCR M33 is mediated by coupling to heterotrimeric Gq/11 proteins and PLC-β activity. Moreover, while not affected by IP3 and Ca2+ levels, CREB activity is dependent on PKC activity and is augmented by increased levels of DAG. Conversely, M33 stimulation of p38 (which may partially contribute to M33-induced CREB activity) and NF-κB occurs in the absence of Gq/11signaling through an as-yet-defined mechanism(s).
